1,3,6,8-Naphthalenetetrol
KEGG compound C04033
Also called: 1,3,6,8-Tetrahydroxynaphthalene

[Properties]
Formula: C10H8O4
Exact mass: 192.0423
Mol weight: 192.17

[Reactions]
Scytalone + NADP+ <=> 1,3,6,8-Naphthalenetetrol + NADPH + H+ (R02906, EC 1.1.1.252)
5 Malonyl-CoA <=> 1,3,6,8-Naphthalenetetrol + 5 CoA + 5 CO2 + H2O (R10965, EC 2.3.1.233)

[Classification]
Lipids > PK  Polyketides > PK13 Aromatic polyketides > PK1302 Naphthalenes and naphthoquinones

[Cross-references]
CAS: 18512-30-6
PubChem: 6737
ChEBI: 18365
KNApSAcK: C00000548
PDB-CCD: QW8[PDBj]
J-GLOBAL: J240.067G
